Regulatory roles of circular RNAs via autophagy in ischemic stroke
The regulatory roles of circular RNAs via autophagy in ischemic stroke. Xiaoqin Li, et al. Front Neurol. 2022;13:963508. PMC9623297, F2

Possible autophagy signaling pathway after ischemic stroke and possible autophagy-regulating mechanism of circRNAs. Intracellular Ca2+ is increased during IS. Increased Ca2+ triggers ER stress and activates CaMKK, which in turn phosphorylates and activates AMPK. AMPK mediates the initiation of autophagy through the inhibition of mTORC1. Growth factors can activate PI3K. Then PI3K activates Akt through phosphorylation, and subsequently, the activated Akt directly phosphorylates and thereby inhibits TSC1/2. The Akt-dependent phosphorylation results in the dissociation of TSC1/2 from the lysosome, where Rheb is localized, promoting Rheb activation. Since GTP-bound Rheb is a potent mTORC1 activator, inhibition of TSC1/2 by AKT-dependent phosphorylation results in mTORC1 activation. Autophagy is inhibited by activated mTORC1. However, under conditions of growth factors or amino acid insufficiency during IS, mTORC1 activity is reduced and induces autophagy. Hypoxia caused by IS activates HIF-1α and induces autophagy through BNIP3 and p53. During IS, an increased AMP/ATP ratio activates LKB1 kinase, which in turn phosphorylates and activates AMPK. AMPK mediates the induction of autophagy through the inhibition of mTORC1. Activation of the p38 MAPK signaling pathway in IS phosphorylates GSK3β, which can subsequently activate ENDOG and TSC1/2. Activated TSC1/2 promotes the initiation of autophagy by inhibiting mTORC1. JNK activation modulates autophagy by promoting Bcl-2/Bcl-xL phosphorylation and upregulating DRAM. Beclin-1 interacts with Bcl2 through its unique BH3 pattern to form the Bcl2-Beclin-1 complex via promoting Beclin-vps34-p50 complex dissociation to inhibit autophagy. DRAM can promote autophagy by stimulating autophagosome-lysosome fusion. Overexpression of circSHOC2 inhibits the initiation of autophagy. Overexpression of circ-FoxO3 can promote the initiation of autophagy through inhibition of mTORC1. Overexpression of circ_016719 promotes nucleation of autophagy.

Text mining of the figure suggests these Homo sapiens genes: PDK1, TSC1, TSC2, RHEB, BNIP3, GSK3B, ENDOG
Text mining of the figure suggests these Mus musculus genes: Pdk1, Tsc1, Tsc2, Rheb, Hif1a, Bnip3, Gsk3b, Endog
